RuBisCO

Organism: Arabidopsis thaliana
Cofactors: Magnesium

Subunits:
RuBisCO l large subunit (RBCL, UniProt O03042), 8 copies, EC 4.1.1.39. Arabidopsis thaliana has a type I RuBisCO enzyme which is a hexadecamer composed of eight large and eight small subunits. The RuBisCO I large subunit is encoded by the gene, RBCL. RuBisCO is an enzyme in the chloroplast that catalyzes a reaction in the Calvin-Benson Cycle of photosynthesis whereby D-ribulose-1,5-bisphosphate is converted into 3-phosphoglyceric acid. It requires magnesium ion as a cofactor.
Ribulose bisphosphate carboxylase small chain 1A, chloroplastic (RBCS-1A, UniProt P10795), 8 copies, EC 4.1.1.39. RuBisCO catalyzes two reactions: the carboxylation of D-ribulose 1,5-bisphosphate, the primary event in carbon dioxide fixation, as well as the oxidative fragmentation of the pentose substrate. Both reactions occur simultaneously and in competition at the same active site (By similarity).

Reactions catalysed:
D-ribulose-1,5-bisphosphate + Water + Carbon dioxide => 2 3-Phosphoglyceric acid + 2 Hydrogen Ion